# Tnr
Organism: Mus musculus
Protein name: Tenascin-R

Receptors in cell-cell communication lists:
- Sdc1 (Syndecan-1): listed by CellChatDB v2, LIANA mouse consensus, OmniPath ligrecextra; TENASCIN signalling; ecm-receptor; KEGG: mmu04512; stimulation
- Itga2b+Itgb3: listed by CellChatDB v2, LIANA mouse consensus; TENASCIN signalling; ecm-receptor; KEGG: mmu04512
- Itga8+Itgb1: listed by CellChatDB v2, LIANA mouse consensus; TENASCIN signalling; ecm-receptor; KEGG: mmu04512
- Itga9+Itgb1: listed by CellChatDB v2, LIANA mouse consensus; TENASCIN signalling; ecm-receptor; KEGG: mmu04512
- Itgav+Itgb3: listed by CellChatDB v2, LIANA mouse consensus; TENASCIN signalling; ecm-receptor; KEGG: mmu04512
- Itgav+Itgb6: listed by CellChatDB v2, LIANA mouse consensus; TENASCIN signalling; ecm-receptor; KEGG: mmu04512
- Sdc4 (Syndecan-4): listed by CellChatDB v2, OmniPath ligrecextra; TENASCIN signalling; ecm-receptor; KEGG: mmu04512; stimulation
- Cntn1 (Contactin-1): listed by ConnectomeDB2025; inferred from the human pair; PMID 16899820
- Ptprz1 (Receptor-type tyrosine-protein phosphatase zeta): listed by ConnectomeDB2025; inferred from the human pair; PMID 37356715